# 4-oxalomesaconate tautomerase
EC 5.3.2.8
Class: Isomerases > Intramolecular oxidoreductases > Interconverting keto- and enol-groups
Systematic name: 4-oxalomesaconate keto---enol-isomerase
Also called: GalD

[Reaction]
* (1E)-4-oxobut-1-ene-1,2,4-tricarboxylate = (1E,3E)-4-hydroxybuta-1,3-diene-1,2,4-tricarboxylate

[Reactions in KEGG]
* (1E)-4-Oxobut-1-ene-1,2,4-tricarboxylate <=> (1E,3E)-4-Hydroxybuta-1,3-diene-1,2,4-tricarboxylate (R07839)

[Substrates]
* (1E)-4-oxobut-1-ene-1,2,4-tricarboxylate

[Products]
* (1E,3E)-4-hydroxybuta-1,3-diene-1,2,4-tricarboxylate

[Pathways]
* Benzoate degradation (map00362)
* Metabolic pathways (map01100)
* Microbial metabolism in diverse environments (map01120)

[Comment]
* This enzyme has been characterized from the bacterium Pseudomonas putida KT2440 and is involved in the degradation pathway of syringate and 3,4,5-trihydroxybenzoate. It catalyses the interconversion of two of the tautomers of 4-oxalomesaconate, a reaction that can also occur spontaneously.

[Orthologs]
* 4-oxalomesaconate tautomerase (galD, K16514)

[History]
* EC 5.3.2.8 created 2011 as EC 5.3.3.16, modified 2011, transferred 2012 to EC 5.3.2.8

[References]
* Nogales J et al. Unravelling the gallic acid degradation pathway in bacteria: the gal cluster from Pseudomonas putida. Mol Microbiol 79:359-74 (2011) PMID:21219457
